Regulated operon: ansAB
Species: Bacillus subtilis 168
Database: DBTBS 4.1

Genes
Genes Synonyms Direction Genome position Function COG ID
ansA
- 2455819..2456808 COG0252EJ
ansB
- 2454347..2455774 COG1027E

Operon evidence: 5' primer extension analysis of ansB
Reference: Sun DX & Setlow P (1991)
Comments: Northern blotting results in BSORF show an ansAB, an ansAB-yqkIJK, a nudF-yqxK-ansAB, and a nudF-yqxK-ansAB-yqkIJK transcript. The stem-loop suggested by Sun & Setlow lacks a T-stretch.

Promoters

Binding factor Regulation Location Absolute position Binding seq.(cis-element) Experimental evidence
AnsR Negative ND ND ND Sun D, et al. (1993): DB HM
Fisher SH & Wray LV Jr (2002): DB DP RG
SigA Promoter -45:+19 2456857..2456920 ATAATAATGTCTTGCGTATTTTATTTTCCGTGTCTATAATTGCATTAAAAGTATGCGAAAAGCG Sun DX, et al. (1991): PE

Terminator

No Data
